Curated chemical-gene interactions, Comparative Toxicogenomics Database
Organism: Homo sapiens

The compound results in decreased expression of mRNA:
- AKR1A1, ALDH9A1, APEX1, BRCA1, CCNH, CHAF1A, CHAF1B, CYP26B1, DCLRE1B, EEF1E1, ERCC2, FANCG, GSS, GTF2H2, GTF2H5, LCMT1, MAOA, MLH1, MSH2, NAT8, PRKDC, RAD1, S100A12, SMC1A, UGGT1 (PMID 17682004)
- IL6 (PMID 22108589)

The compound results in increased expression of:
- MIR1207, MIR1225, MIR1246, MIR1268A, MIR1290, MIR136, MIR143, MIR145, MIR1915, MIR199B, MIR23A, MIR26A1, MIR26B, MIR29C, MIR30A, MIR630 (PMID 21750350)
- PTGS2 (PMID 16311067)

The compound results in increased expression of mRNA:
- DDIT4, DNAJA1, GDF15, HSPA14, PTGS2, RAD50 (PMID 17682004)
- ACTA2 (PMID 32441858)
- MT1A (PMID 17418620)
- TIMP1 (PMID 16311067)

The compound results in increased expression of protein:
- ACTA2, CDH2, COL4A6, VIM (PMID 32441858)
- TIMP1 (PMID 16311067)
- TP53 (PMID 22108589)

The compound results in decreased expression of protein:
- BCL2, CDC25C (PMID 22108589)
- CDH1 (PMID 32441858)

The compound results in decreased expression of:
- MIR1305, MIR1914, VTRNA2-1 (PMID 21750350)

The compound results in increased secretion of protein:
- CCL5, CXCL8 (PMID 21297082)

The compound results in decreased secretion of protein:
- IL6 (PMID 22108589)
- MMP2 (PMID 16311067)

The compound results in increased phosphorylation of protein:
- MAPK1, MAPK3 (PMID 32441858)

The compound results in increased activity of protein:
- CASP3 (PMID 22108589)

The compound results in decreased activity of protein:
- CDK1 (PMID 22108589)

Interactions in context:
- U 0126 inhibits the reaction [the compound results in increased expression of ACTA2 protein] (PMID 32441858)
- the compound inhibits the reaction [Tetrachlorodibenzodioxin results in increased expression of AHRR mRNA] (PMID 17234337)
- [arecoline hydrobromide results in increased abundance of the compound] inhibits the reaction [AKT activator SC79 results in decreased phosphorylation of AKT1 protein] (PMID 30910432)
- [arecoline hydrobromide results in increased abundance of the compound] which results in decreased phosphorylation of AKT1 protein (PMID 30910432)
- PHLPP2 protein affects the reaction [[arecoline hydrobromide results in increased abundance of the compound] which results in decreased phosphorylation of AKT1 protein] (PMID 30910432)
- [arecoline hydrobromide results in increased abundance of the compound] inhibits the reaction [AKT activator SC79 results in decreased expression of CCND1 protein] (PMID 30910432)
- [arecoline hydrobromide results in increased abundance of the compound] which results in decreased expression of CCND1 protein (PMID 30910432)
- [[the compound results in decreased expression of CDC25C] co-treated with [the compound results in increased expression of TP53]] results in decreased activity of CDK1 protein (PMID 22108589)
- U 0126 inhibits the reaction [the compound results in decreased expression of CDH1 protein] (PMID 32441858)
- brucine promotes the reaction [the compound binds to CHRM3 protein] (PMID 9224827)
- CHRM3 protein binds to the compound (PMID 9224827)
- the compound inhibits the reaction [Tetrachlorodibenzodioxin results in increased activity of CYP1A1 protein] (PMID 17234337)
- the compound inhibits the reaction [Tetrachlorodibenzodioxin results in increased expression of CYP1A1 mRNA] (PMID 17234337)
- [arecoline hydrobromide results in increased abundance of the compound] which results in decreased phosphorylation of EIF4EBP1 protein (PMID 30910432)
- U 0126 inhibits the reaction [the compound results in increased phosphorylation of MAPK1 protein] (PMID 32441858)
- U 0126 inhibits the reaction [the compound results in increased phosphorylation of MAPK3 protein] (PMID 32441858)
- Benzo(a)pyrene promotes the reaction [the compound results in increased expression of MT1A mRNA] (PMID 17418620)
- [arecoline hydrobromide results in increased abundance of the compound] which results in decreased phosphorylation of MTOR protein (PMID 30910432)
- [arecoline hydrobromide results in increased abundance of the compound] which results in increased expression of PHLPP2 mRNA (PMID 30910432)
- U 0126 inhibits the reaction [the compound results in increased expression of VIM protein] (PMID 32441858)

Effects on cell and tissue processes:
- [arecoline hydrobromide results in increased abundance of the compound] which results in decreased cell growth, in Keratinocytes, Cell Line, Transformed (PMID 30910432)
- PHLPP2 protein affects the reaction [[arecoline hydrobromide results in increased abundance of the compound] which results in decreased cell growth], in Keratinocytes, Cell Line, Transformed (PMID 30910432)
- the compound results in increased cell migration, in Kidney, Cell Line, Transformed (PMID 32441858)
- U 0126 inhibits the reaction [the compound results in increased cell migration], in Kidney, Cell Line, Transformed (PMID 32441858)
- [arecoline hydrobromide results in increased abundance of the compound] which results in decreased cell population proliferation, in Keratinocytes, Cell Line, Transformed (PMID 30910432)
- the compound results in increased cellular response to DNA damage stimulus, in Mouth, Cell Line, Tumor (PMID 26275128)
- coniferaldehyde inhibits the reaction [the compound results in increased cellular response to DNA damage stimulus], in Mouth, Cell Line, Tumor (PMID 26275128)
- the compound results in increased glutathione biosynthetic process, in Mouth, Cell Line, Tumor (PMID 26275128)
- [[arecoline hydrobromide results in increased abundance of the compound] which results in increased negative regulation of mitotic cell cycle] which results in increased mitotic S phase, in Keratinocytes, Cell Line, Transformed (PMID 30910432)
- [arecoline hydrobromide results in increased abundance of the compound] which results in increased negative regulation of mitotic cell cycle, in Keratinocytes, Cell Line, Transformed (PMID 30910432)
- the compound results in increased positive regulation of cell migration, in Mouth, Fibroblasts (PMID 28984080)
- the compound results in increased positive regulation of myofibroblast differentiation, in Mouth, Fibroblasts (PMID 28984080)
- the compound results in increased reactive oxygen species biosynthetic process, in Mouth, Cell Line, Tumor (PMID 26275128)
- coniferaldehyde inhibits the reaction [the compound results in increased reactive oxygen species biosynthetic process], in Mouth, Cell Line, Tumor (PMID 26275128)

Compound: Arecoline (MeSH D001115)
